Kinetic measurements of one enzymatic reaction
Homo sapiens: prostaglandin-D synthase (EC 5.3.99.2), APP (P05067), PTGDS (P41222). Source: Lipocalin-type prostaglandin D synthase/beta-trace is a major amyloid beta-chaperone in human cerebrospinal fluid (PMID 17404210).
  - forward direction; tissue cerebrospinal fluid; inhibited by L-PGDS; rate law Inhibition; pH 7.5, 25 °C; concentration(L-PGDS) 0 to 5e-06 M, Ki(L-PGDS) 7.5e-07 M, concentration(Amyloid-beta protein 40) 5e-05 M

Reaction: Amyloid-beta protein 40 <-> (Amyloid-beta protein 40)n (SABIO-RK)